enilconazole
Mus musculus, Comparative Toxicogenomics Database, MeSH C017435

Enilconazole results in decreased expression of mRNA:
- Abcb11, Abcc2, Abcc3, Cyp7a1, Fgf15, Gpx2, Gss, Nr1h4, Slc10a1, Sod2 (PMID 29451352)
- Defa3, Fabp6, Klf4, Mep1b, Muc1, Muc17, Muc2 (PMID 32814239)
- Ano1, Cftr, Slc12a2, Slc26a3, Slc26a6, Slc9a3 (PMID 29106682)
- Abcd3, Ar, Esr2, Hsd17b13 (PMID 30853599)
- Slc22a5 (PMID 36150497)

Enilconazole results in increased expression of mRNA:
- Ang4, Cyp27a1, Cyp8b1, Fgf15, Il17a, Il1a, Nr1h4, Slc10a2 (PMID 32814239)
- Ifng, Il1b, Il22, Il6, Tnf (PMID 27393971)
- Cat, Gpx1, Gsr, Sod1 (PMID 29451352)
- Cyp17a1 (PMID 30853599)
- Cyp3a11 (PMID 29973476)

Enilconazole affects the expression of mRNA:
- Cyp11a1, Hmgcr, Hmgcs1, Hsd3b1, Star (PMID 30853599)
- Klf4, Mep1b, Muc1, Muc2, Retnlb (PMID 29106682)

Enilconazole results in decreased expression of protein:
- Cftr, Slc12a2, Slc26a3 (PMID 29106682)
- Slc22a5 (PMID 36150497)
- Slc26a6 (PMID 32814239)

Enilconazole results in increased expression of:
- Cyp2b10, Cyp3a11 (PMID 27853109)
- Lcn2 (PMID 27393971)

Enilconazole binds to protein:
- Ar (PMID 30853599)
- Cftr (PMID 29106682)

Enilconazole affects the secretion of mRNA:
- Cyp19a1 (PMID 30853599)

Enilconazole results in increased activity of protein:
- Nr1i2 (PMID 29973476)

Interactions in context:
- enilconazole inhibits the reaction [[Tetradecanoylphorbol Acetate co-treated with Ionomycin] results in increased expression of IL17A mRNA] (PMID 22289359)
- enilconazole binds to and results in increased activity of NR1I2 protein (PMID 21115097, 33049310)
- enilconazole binds to and results in increased activity of NR1I3 protein (PMID 18832183)
- enilconazole inhibits the reaction [Androstane-3,17-diol binds to and results in decreased activity of NR1I3 protein] (PMID 18832183)
- NR1I3 protein affects the susceptibility to enilconazole (PMID 27853109)
- enilconazole binds to and results in increased activity of PPARG protein (PMID 33049310)
- [enilconazole binds to and results in decreased activity of PTGS2 protein] which results in decreased chemical synthesis of and results in decreased secretion of Prostaglandin D2 (PMID 26359731)
- enilconazole binds to and results in decreased activity of RORA protein (PMID 22289359)

Effects on cell and tissue processes:
- enilconazole results in increased bile acid metabolic process, in Serum (PMID 32814239)
- enilconazole results in increased bile acid metabolic process, in Liver (PMID 32814239)
- [enilconazole results in increased bile acid metabolic process] which results in increased abundance of Bile Acids and Salts, in Serum (PMID 32814239)
- [enilconazole results in increased bile acid metabolic process] which results in increased abundance of Bile Acids and Salts, in Liver (PMID 32814239)
- [enilconazole results in increased bile acid metabolic process] which results in increased abundance of Chenodeoxycholic Acid, in Serum (PMID 32814239)
- [enilconazole results in increased bile acid metabolic process] which results in increased abundance of Cholic Acid, in Serum (PMID 32814239)
- [enilconazole results in increased bile acid metabolic process] which results in increased abundance of Lithocholic Acid, in Serum (PMID 32814239)
- [enilconazole results in increased modulation of biological quality in another organism] which results in increased bile acid metabolic process, in Serum (PMID 32814239)
- [[enilconazole results in increased modulation of biological quality in another organism] which results in increased bile acid metabolic process] which affects the abundance of Chenodeoxycholic Acid, in Serum (PMID 32814239)
- [[enilconazole results in increased modulation of biological quality in another organism] which results in increased bile acid metabolic process] which affects the abundance of Deoxycholic Acid, in Serum (PMID 32814239)
- [[enilconazole results in increased modulation of biological quality in another organism] which results in increased bile acid metabolic process] which affects the abundance of Lithocholic Acid, in Serum (PMID 32814239)
- [[enilconazole results in increased modulation of biological quality in another organism] which results in increased bile acid metabolic process] which affects the abundance of Taurochenodeoxycholic Acid, in Serum (PMID 32814239)
- [[enilconazole results in increased modulation of biological quality in another organism] which results in increased bile acid metabolic process] which affects the abundance of Ursodeoxycholic Acid, in Serum (PMID 32814239)
- enilconazole affects carnitine metabolic process, in Blood (PMID 36150497)
- [enilconazole affects carnitine metabolic process] which results in decreased abundance of Carnitine, in Blood (PMID 36150497)
- enilconazole results in decreased cholesterol biosynthetic process, in Serum (PMID 27393971)
- enilconazole results in decreased cholesterol homeostasis, in Serum (PMID 29451352, 30853599)
- enilconazole results in decreased cholesterol homeostasis, in Testis (PMID 30853599)
- [enilconazole results in decreased cholesterol homeostasis] which results in decreased abundance of Cholesterol, in Testis (PMID 30853599)
- [enilconazole results in decreased cholesterol homeostasis] which results in decreased abundance of Cholesterol, HDL, in Serum (PMID 30853599)
- [enilconazole results in decreased cholesterol homeostasis] which results in decreased abundance of Cholesterol, LDL, in Serum (PMID 30853599)
- [enilconazole results in decreased cholesterol homeostasis] which results in increased abundance of Cholesterol, in Serum (PMID 29451352)
- enilconazole results in decreased epithelium development, in Seminiferous Epithelium (PMID 30853599)
- enilconazole inhibits the reaction [[Ascorbic Acid co-treated with beta-glycerophosphoric acid co-treated with Dexamethasone co-treated with INS protein] results in increased fat cell differentiation], in Bone Marrow, Stromal Cells, Cells, Cultured (PMID 32473317)
- enilconazole inhibits the reaction [[Dexamethasone co-treated with 1-Methyl-3-isobutylxanthine co-treated with INS protein] results in increased fat cell differentiation], in Skull, Bone Marrow, Stromal Cells, Cell Line (PMID 32473317)
- enilconazole affects fatty acid metabolic process, in Serum (PMID 27393971, 36150497)
- [enilconazole affects fatty acid metabolic process] which results in increased abundance of Fatty Acids, Nonesterified, in Serum (PMID 36150497)
- enilconazole results in increased glutathione metabolic process, in Liver (PMID 29451352)
- enilconazole results in increased glutathione metabolic process, in Serum (PMID 29451352)
- [enilconazole results in increased glutathione metabolic process] which results in decreased abundance of Glutathione, in Liver (PMID 29451352)
- [enilconazole results in increased glutathione metabolic process] which results in decreased abundance of Glutathione, in Serum (PMID 29451352)
- enilconazole affects host-mediated regulation of intestinal microbiota composition, in Cecum (PMID 27393971)
- enilconazole affects host-mediated regulation of intestinal microbiota composition, in Feces (PMID 27393971)
- enilconazole results in increased inflammatory response, in Colon (PMID 27393971)
- enilconazole results in decreased intestinal epithelial structure maintenance, in Colon (PMID 32814239)
- [enilconazole results in increased modulation of biological quality in another organism] which results in decreased intestinal epithelial structure maintenance, in Colon (PMID 32814239)
- enilconazole results in increased leukocyte migration involved in inflammatory response, in Colon (PMID 27393971)
- enilconazole results in increased lipid oxidation, in Liver (PMID 29451352)
- enilconazole results in increased lipid oxidation, in Serum (PMID 29451352)
- [enilconazole results in increased lipid oxidation] which results in increased abundance of Malondialdehyde, in Liver (PMID 29451352)
- [enilconazole results in increased lipid oxidation] which results in increased abundance of Malondialdehyde, in Serum (PMID 29451352)
- enilconazole results in increased modulation of biological quality in another organism, in Liver (PMID 32814239)
- enilconazole results in increased modulation of biological quality in another organism, in Ileum (PMID 32814239)
- enilconazole results in increased modulation of biological quality in another organism, in Colon (PMID 32814239)
- enilconazole results in increased modulation of biological quality in another organism, in Serum (PMID 32814239)
- [enilconazole results in increased modulation of biological quality in another organism] which affects regulation of mucus secretion, in Colon (PMID 32814239)
- [enilconazole results in increased modulation of biological quality in another organism] which affects the expression of ABCB11 mRNA, in Liver (PMID 32814239)
- [enilconazole results in increased modulation of biological quality in another organism] which affects the expression of ABCC2 mRNA, in Liver (PMID 32814239)
- [enilconazole results in increased modulation of biological quality in another organism] which affects the expression of ABCC3 mRNA, in Liver (PMID 32814239)
- [enilconazole results in increased modulation of biological quality in another organism] which affects the expression of ANG4 mRNA, in Ileum (PMID 32814239)
- [enilconazole results in increased modulation of biological quality in another organism] which affects the expression of ANO1 mRNA, in Ileum (PMID 32814239)
- [enilconazole results in increased modulation of biological quality in another organism] which affects the expression of CFTR mRNA, in Ileum (PMID 32814239)
- [enilconazole results in increased modulation of biological quality in another organism] which affects the expression of CYP27A1 mRNA, in Liver (PMID 32814239)
- [enilconazole results in increased modulation of biological quality in another organism] which affects the expression of CYP7A1 mRNA, in Liver (PMID 32814239)
- [enilconazole results in increased modulation of biological quality in another organism] which affects the expression of CYP8B1 mRNA, in Liver (PMID 32814239)
- [enilconazole results in increased modulation of biological quality in another organism] which affects the expression of DEFA20 mRNA, in Ileum (PMID 32814239)
- [enilconazole results in increased modulation of biological quality in another organism] which affects the expression of DEFA3 mRNA, in Ileum (PMID 32814239)
- [enilconazole results in increased modulation of biological quality in another organism] which affects the expression of DEFA5 mRNA, in Ileum (PMID 32814239)
- [enilconazole results in increased modulation of biological quality in another organism] which affects the expression of FABP6 mRNA, in Ileum (PMID 32814239)
- [enilconazole results in increased modulation of biological quality in another organism] which affects the expression of FGF15 mRNA, in Ileum (PMID 32814239)
- [enilconazole results in increased modulation of biological quality in another organism] which affects the expression of IFNG mRNA, in Ileum (PMID 32814239)
- [enilconazole results in increased modulation of biological quality in another organism] which affects the expression of IFNG mRNA, in Liver (PMID 32814239)
- [enilconazole results in increased modulation of biological quality in another organism] which affects the expression of IL17A mRNA, in Ileum (PMID 32814239)
- [enilconazole results in increased modulation of biological quality in another organism] which affects the expression of IL17A mRNA, in Liver (PMID 32814239)
- [enilconazole results in increased modulation of biological quality in another organism] which affects the expression of IL1A mRNA, in Ileum (PMID 32814239)
- [enilconazole results in increased modulation of biological quality in another organism] which affects the expression of IL1A mRNA, in Liver (PMID 32814239)
- [enilconazole results in increased modulation of biological quality in another organism] which affects the expression of IL1B mRNA, in Ileum (PMID 32814239)
- [enilconazole results in increased modulation of biological quality in another organism] which affects the expression of IL1B mRNA, in Liver (PMID 32814239)
- [enilconazole results in increased modulation of biological quality in another organism] which affects the expression of IL22 mRNA, in Ileum (PMID 32814239)
- [enilconazole results in increased modulation of biological quality in another organism] which affects the expression of IL22 mRNA, in Liver (PMID 32814239)
- [enilconazole results in increased modulation of biological quality in another organism] which affects the expression of IL6 mRNA, in Ileum (PMID 32814239)
- [enilconazole results in increased modulation of biological quality in another organism] which affects the expression of IL6 mRNA, in Liver (PMID 32814239)
- [enilconazole results in increased modulation of biological quality in another organism] which affects the expression of KLF4 mRNA, in Colon (PMID 32814239)
- [enilconazole results in increased modulation of biological quality in another organism] which affects the expression of MEP1B mRNA, in Colon (PMID 32814239)
- [enilconazole results in increased modulation of biological quality in another organism] which affects the expression of MMP7 mRNA, in Ileum (PMID 32814239)
- [enilconazole results in increased modulation of biological quality in another organism] which affects the expression of MUC17 mRNA, in Colon (PMID 32814239)
- [enilconazole results in increased modulation of biological quality in another organism] which affects the expression of MUC1 mRNA, in Colon (PMID 32814239)
- [enilconazole results in increased modulation of biological quality in another organism] which affects the expression of MUC2 mRNA, in Colon (PMID 32814239)
- [enilconazole results in increased modulation of biological quality in another organism] which affects the expression of NR1H4 mRNA, in Liver (PMID 32814239)
- [enilconazole results in increased modulation of biological quality in another organism] which affects the expression of PLA2G4A mRNA, in Ileum (PMID 32814239)
- [enilconazole results in increased modulation of biological quality in another organism] which affects the expression of REG3G mRNA, in Ileum (PMID 32814239)
- [enilconazole results in increased modulation of biological quality in another organism] which affects the expression of SLC10A1 mRNA, in Liver (PMID 32814239)
- [enilconazole results in increased modulation of biological quality in another organism] which affects the expression of SLC12A2 mRNA, in Ileum (PMID 32814239)
- [enilconazole results in increased modulation of biological quality in another organism] which affects the expression of SLC26A3 mRNA, in Ileum (PMID 32814239)
- [enilconazole results in increased modulation of biological quality in another organism] which affects the expression of SLC26A6 mRNA, in Ileum (PMID 32814239)
- [enilconazole results in increased modulation of biological quality in another organism] which affects the expression of SLC51A mRNA, in Ileum (PMID 32814239)
- [enilconazole results in increased modulation of biological quality in another organism] which affects the expression of SLC9A3 mRNA, in Ileum (PMID 32814239)
- [enilconazole results in increased modulation of biological quality in another organism] which affects the expression of TNF mRNA, in Ileum (PMID 32814239)
- [enilconazole results in increased modulation of biological quality in another organism] which affects the expression of TNF mRNA, in Liver (PMID 32814239)
- [enilconazole results in increased modulation of biological quality in another organism] which results in increased expression of NR1H4 mRNA, in Ileum (PMID 32814239)
- [enilconazole results in increased modulation of biological quality in another organism] which results in increased expression of RETNLB mRNA, in Colon (PMID 32814239)
- enilconazole results in increased negative regulation of estrogen secretion, in Serum (PMID 30853599)
- enilconazole results in increased negative regulation of mucus secretion, in Colon (PMID 29106682, 32814239)
- enilconazole results in increased negative regulation of organ growth, in Testis (PMID 30853599)
- enilconazole results in increased negative regulation of prostaglandin biosynthetic process, in Sertoli Cells, Cell Line (PMID 26359731)
- enilconazole results in decreased plasma membrane organization, in Neurons, Hybrid Cells (PMID 28774849)
- enilconazole results in increased positive regulation of androgen secretion, in Serum (PMID 30853599)
- enilconazole results in increased positive regulation of cell death, in Liver, Hepatocytes (PMID 29451352)
- enilconazole results in increased positive regulation of cellular metabolic process, in Neurons, Hybrid Cells, Mitochondria (PMID 28774849)
- enilconazole inhibits the reaction [Potassium Chloride results in increased positive regulation of cytosolic calcium ion concentration], in Neurons, Hybrid Cells (PMID 28774849)
- enilconazole promotes the reaction [1,4-bis(2-(3,5-dichloropyridyloxy))benzene results in increased positive regulation of hepatocyte proliferation], in Liver, Hepatocytes (PMID 29973476)
- enilconazole results in increased positive regulation of reactive oxygen species biosynthetic process, in Liver (PMID 29451352)
- enilconazole results in increased positive regulation of reactive oxygen species biosynthetic process, in Serum (PMID 29451352)
- enilconazole results in increased positive regulation of superoxide dismutase activity, in Liver (PMID 29451352)
- enilconazole results in increased positive regulation of superoxide dismutase activity, in Serum (PMID 29451352)
- enilconazole results in decreased regulation of bile acid metabolic process, in Liver (PMID 29451352)
- [enilconazole results in decreased regulation of bile acid metabolic process] which results in decreased abundance of Bile Acids and Salts, in Ileum (PMID 29451352)
- [enilconazole results in decreased regulation of bile acid metabolic process] which results in decreased abundance of Bile Acids and Salts, in Colon (PMID 29451352)
- [enilconazole results in decreased regulation of bile acid metabolic process] which results in increased abundance of Bile Acids and Salts, in Liver (PMID 29451352)
- enilconazole results in decreased spermatogenesis, in Seminiferous Tubules (PMID 30853599)
- enilconazole affects triglyceride metabolic process, in Serum (PMID 36150497)
- [enilconazole affects triglyceride metabolic process] which results in increased abundance of Triglycerides, in Serum (PMID 36150497)
